polyhydroxydecanoate biosynthesis (MetaCyc pathway; reactions matched in BKMS-react)

- enoyl-CoA hydratase 2 (EC 4.2.1.119) [Homo sapiens HSD17B4; Mus musculus Hsd17b4; Saccharomyces cerevisiae S288C FOX2; Arabidopsis thaliana ECH2]; very-long-chain (3R)-3-hydroxyacyl-CoA dehydratase (EC 4.2.1.134) [Homo sapiens HACD1, HACD2, HACD3, HACD4; Mus musculus Hacd1, Hacd2, Hacd3, Hacd4; Saccharomyces cerevisiae S288C PHS1; Arabidopsis thaliana PAS2]; enoyl-CoA hydratase (EC 4.2.1.17) [Homo sapiens HADHA, ECHS1, EHHADH; Mus musculus Hadha, Echs1, Ehhadh; Escherichia coli K-12 fadB, fadJ, paaF; Arabidopsis thaliana AIM1, ECHIA, At4g16800, MFP2; Bacillus subtilis subsp. subtilis str. 168 fadB]; medium-chain-enoyl-CoA hydratase (EC 4.2.1.74); no enzyme assigned: (3S)-3-hydroxyacyl-CoA = trans-2(or 3)-enoyl-CoA + H2O
   note: natural substrates, generic
   ids: KEGG R02685; MetaCyc ENOYL-COA-HYDRAT-RXN,RXN-19190,RXN-7699; BRENDA BR3387,BR48986,BS406348,BS419277
-  (EC 2.4.1): (3R)-3-hydroxydecanoyl-[acp] + coenzyme A = (3R)-hydroxydecanoyl-CoA + soluble [acyl-carrier protein]
   note: natural substrates, generic, protein
   ids: MetaCyc RXN-11797
- poly[(R)-3-hydroxyalkanoate] polymerase (EC 2.3.1.304): (3R)-hydroxydecanoyl-CoA + poly[(R)-3-hydroxydecanoate] = poly[(R)-3-hydroxydecanoate] + coenzyme A
   note: natural substrates, generic, polymer
   ids: MetaCyc RXN-11796
Gene names in square brackets are Swiss-Prot proteins with that EC number.